Glycan: (Gal)3 (Galf)1 (Glc)1 (Neu5Ac)1 (Cer)1
KEGG glycan G04983

## Properties
- Mass: 1102 (Cer)
- Composition: (Gal)3 (Galf)1 (Glc)1 (Neu5Ac)1 (Cer)1

## Cross-references
- CCSD
- GlyTouCan: G66927LX
- JCGGDB: JCGG-STR002149
